F-type ATPase (Mitochondria)

Organism: Arabidopsis thaliana

Subunits:
F-type H+-transporting ATPase subunit alpha (ATPA, UniProt P92549). F-type H+-transporting ATPase subunit alpha is a catalytic core component of the F-Type ATPase (complex V) of oxidative phosphorylation (along with subunit beta). An F-Type ATPase is composed of two domains: a catalytic core (where ATP is synthesized) and a proton channel.
F-type H+-transporting ATPase subunit beta (At5g08670, UniProt P83483), EC 3.6.3.14. F-type H+-transporting ATPase subunit beta is a catalytic core component of the F-Type ATPase (complex V) of oxidative phosphorylation (along with subunit alpha). An F-Type ATPase is composed of two domains: a catalytic core (where ATP is synthesized) and a proton channel. In Arabidopsis thaliana, it is encoded by 3 genes (At5g08670, At5g08680, At5g08690).
F-type H+-transporting ATPase subunit gamma (ATPC, UniProt Q96250). F-type H+-transporting ATPase subunit gamma is a component of the F-Type ATPase (complex V) of oxidative phosphorylation. An F-Type ATPase is composed of two domains: a catalytic core (where ATP is synthesized) and a proton channel. Subunit gamma protrudes into the catalytic domain.
F-type H+-transporting ATPase subunit delta (At5g47030, UniProt Q96252). F-type H+-transporting ATPase subunit delta is a component of the F-Type ATPase (complex V) of oxidative phosphorylation. An F-Type ATPase is composed of two domains: a catalytic core (where ATP is synthesized) and a proton channel.
F-type H+-transporting ATPase subunit epsilon (At1g51650, UniProt Q96253). F-type H+-transporting ATPase subunit epsilon is a component of the F-Type ATPase (complex V) of oxidative phosphorylation. An F-Type ATPase is composed of two domains: a catalytic core (where ATP is synthesized) and a proton channel.
F-type H+-transporting ATPase subunit O (At5g13450, UniProt Q96251). F-type H+-transporting ATPase subunit O is a component of the F-Type ATPase (complex V) of oxidative phosphorylation. An F-Type ATPase is composed of two domains: a catalytic core (where ATP is synthesized) and a proton channel.
F-type H+-transporting ATPase subunit a (ATP6-1, UniProt P93298). F-type H+-transporting ATPase subunit a is a component of the proton channel of F-Type ATPase (complex V) of oxidative phosphorylation. An F-Type ATPase is composed of two domains: a catalytic core (where ATP is synthesized) and a proton channel. In Arabidopsis thaliana, it is encoded by 2 genes (ATP6-1, ATP6-2).
F-type H+-transporting ATPase subunit c (ATP9, UniProt P60112). F-type H+-transporting ATPase subunit c is a component of the F-Type ATPase (complex V) of oxidative phosphorylation. An F-Type ATPase is composed of two domains: a catalytic core (where ATP is synthesized) and a proton channel.
F-type H+-transporting ATPase subunit d (At3g52300, UniProt Q9FT52). F-type H+-transporting ATPase subunit d is a component of the F-Type ATPase (complex V) of oxidative phosphorylation. An F-Type ATPase is composed of two domains: a catalytic core (where ATP is synthesized) and a proton channel.

Reactions catalysed:
Adenosine diphosphate + Phosphate => Adenosine triphosphate

Transport:
Amino acids: Cell Membrane <=> Cytoplasm (Active); transporter in Cytoplasm
D-Galactose: Cell Membrane <=> Cytoplasm (Active); transporter in Cytoplasm